Ortholog: serine/threonine-protein kinase CHEK2
KEGG ortholog K06641
Symbol: CHEK2
EC: 2.7.11.1

Pathways:
* Homologous recombination (map03440)
* Cell cycle (map04110)
* Cell cycle - yeast (map04111)
* p53 signaling pathway (map04115)
* Cellular senescence (map04218)
* Human T-cell leukemia virus 1 infection (map05166)

Diseases:
* Colorectal cancer (H00020)
* Osteosarcoma (H00036)
* Li-Fraumeni syndrome (H00881)
* Tumor predisposition syndrome (H02624)

Functional classification:
* KEGG Orthology (KO) > Brite Hierarchies > Protein families: metabolism > Protein kinases
* KEGG Orthology (KO) > Brite Hierarchies > Protein families: genetic information processing > DNA repair and recombination proteins
* Enzymes > 2. Transferases > 2.7  Transferring phosphorus-containing groups > 2.7.11  Protein-serine/threonine kinases > 2.7.11.1  non-specific serine/threonine protein kinase
* Protein kinases > Serine/threonine kinases: CAMK group > RAD53 family
* DNA repair and recombination proteins > Eukaryotic type > Check point factors > Other check point factors

Genes in model organisms:
* Homo sapiens (human): CHEK2
* Mus musculus (house mouse): Chek2
* Drosophila melanogaster (fruit fly): lok
* Caenorhabditis elegans (nematode): chkr-1, chk-2
* Saccharomyces cerevisiae (budding yeast): DUN1
* Rattus norvegicus (rat): Chek2
* Danio rerio (zebrafish): chek2

Cross-references:
* COG: COG0515

References:
* Lovly CM et al. Regulation of Chk2 ubiquitination and signaling through autophosphorylation of serine 379. Mol Cell Biol 28:5874-85 (2008) doi:10.1128/MCB.00821-08
* Bahassi EM et al. The checkpoint kinases Chk1 and Chk2 regulate the functional associations between hBRCA2 and Rad51 in response to DNA damage. Oncogene 27:3977-85 (2008) doi:10.1038/onc.2008.17
* Matsuoka S et al. Linkage of ATM to cell cycle regulation by the Chk2 protein kinase. Science 282:1893-7 (1998) PMID:9836640
